Methodological framework for leveraging causal pathway diagrams (CPDs) and realist evaluation to translate results of an implementation effort in one context to predict fit and need for tailoring in a second context
Failing to succeed: advancing mechanistic understanding of implementation strategies through retrospective and prospective use of causal pathway diagrams. Kirsten Austad, et al. Implement Sci Commun. 2026;7(NA). PMC12911270, F2

Methodological framework for leveraging causal pathway diagrams (CPDs) and realist evaluation to translate results of an implementation effort in one context to predict fit and need for tailoring in a second context. Green indicates the retrospective stage and blue the prospective stage. Pathways with dashed lines illustrate the approach used in our case example, which reflects a nonideal but very common real-world scenario of inadequate pre-implementation assessment to select implementation strategies, deviating from the recommended pathway shown in all solid lines
